Homocysteine (cpd19034) in ModelSEED biochemistry

formula C4H9NO2S, charge 0, mass 135.0; SMILES [NH3+]C(CCS)C(=O)[O-]; InChIKey FFFHZYDWPBMWHY-UHFFFAOYSA-N

Synonyms: 2-Amino-4-mercaptobutyric acid; 2-amino-4-mercaptobutyric acid; 2-amino-4-sulfanylbutanoic acid

KEGG C05330; MetaCyc CPD-25858

Formed in:
- H2O + S-Adenosyl-homocysteine <=> Adenosine + Homocysteine (rxn33978, EC 3.3.1.1)
- H2S + O-Acetyl-L-homoserine => Acetate + Homocysteine (rxn33980, EC 2.5.1.49)
- H2O + Cystathionine <=> NH3 + Pyruvate + Homocysteine (rxn33983, EC 4.4.1.8)
- Homocysteine [inside] <=> Homocysteine [outside] (rxn34156)
- 2 GSH + Homocystine <=> Oxidized glutathione + 2 Homocysteine (rxn39282)
Consumed in:
- 5-Methyltetrahydrofolate + Homocysteine => L-Methionine + Tetrahydrofolate (rxn33979, EC 2.1.1.13)